Automatic matches of the figure's words to Homo sapiens gene names (unchecked): KEAP1, MAF, CAT

Caption: Probiotics and flavonoids promote intestinal epithelial integrity by regulating the Keap1/Nrf2 signaling pathway in response to DON exposure
Paper: Deoxynivalenol and poultry intestinal health: Mechanisms, current mitigation options, and future-ready feed safety strategies. Mubashar Hassan, et al. Poult Sci. 2026 Feb;105(2). PMC12794582, F4
Pathway figure: Deoxynivalenol and poultry intestinal health: Mechanisms, current mitigation options, and future-ready feed safety strategies
